Curated chemical-gene interactions, Comparative Toxicogenomics Database
Organism: Rattus norvegicus

Effects on cell and tissue processes:
- the compound results in decreased chemical synaptic transmission, in Ganglia, Sympathetic (PMID 6122334)
- Nalorphine inhibits the reaction [the compound results in decreased chemical synaptic transmission], in Ganglia, Sympathetic (PMID 6122334)
- Naloxone inhibits the reaction [the compound results in decreased chemical synaptic transmission], in Ganglia, Sympathetic (PMID 6122334)

Compound: azidomorphine (MeSH C006659)
